Complex: bZIP transcription factor complex, BACH2-BATF3
Organism: Homo sapiens
Complex Portal accession: CPX-7093
Also called: BATF3-BACH2 transcription factor complex
Assembly: Heterodimer

Transcription factor complex which binds to a specific DNA consensus sequence to regulate transcription. The DNA recognition sequence depends on the composition of the bZIP dimer with the complex either binding to the preferred region of one of the partners or to a novel bZIP cognate site.

Properties: Dimerization is mediated by the basic leucine-zipper (bZIP) 60-80 amino acid domain, consisting of a highly conserved DNA binding basic region and a more diversified leucine zipper dimerization region. The latter domain adopts an alpha helical structure where leucine, or leucine-like, side chains line up on the same side of the helix and interact with the alpha helix of the leucine zipper of the other family member to enable dimer formation. DNA binding specificity appears to be linked to low-affinity binding sites which guide transcription factors to their cognate target sites.

Gene Ontology: regulation of transcription by RNA polymerase II (GO:0006357); nucleus (GO:0005634); RNA polymerase II transcription regulatory region sequence-specific DNA binding (GO:0000977); DNA-binding transcription factor activity, RNA polymerase II-specific (GO:0000981); RNA polymerase II transcription regulator complex (GO:0090575)

Components:
- BACH2 (Transcription regulator protein BACH2, UniProt Q9BYV9), 1 copy
- BATF3 (Basic leucine zipper transcriptional factor ATF-like 3, UniProt Q9NR55), 1 copy

Evidence: physical interaction evidence used in manual assertion (ECO:0000353); intact:EBI-26590488
References: PMID 28186491, PMID 23661758